MNXR121733: phenylalanine N-monooxygenase

Reaction: (E)-phenylacetaldehyde oxime (MNXM1108058) + CO2 (MNXM13) + 2 an oxidized flavin (MNXM729100) + 3 H2O (WATER) = 2 a reduced flavin (MNXM728238) + 2 O2 (MNXM735438) + L-phenylalanine (MNXM741664)
Not balanced or not checked.
Compounds:
- (E)-phenylacetaldehyde oxime (MNXM1108058; chebi:47793), C8H9NO, charge 0, SMILES O/N=C/CC1=CC=CC=C1
- CO2 (MNXM13; chebi:16526), CO2, charge 0, SMILES O=C=O
- an oxidized flavin (MNXM729100; chebi:60531), C12H8N4O2*, charge -1, SMILES [*]N1C2=CC(C)=C(C)C=C2N=C2C(=O)[N-]C(=O)N=C21
- H2O (WATER; mnx:WATER), H2O, charge 0, SMILES [H]O[H]
- a reduced flavin (MNXM728238; chebi:62787), C12H11N4O2*, charge 0, SMILES [*]N1C2=CC(C)=C(C)C=C2NC2=C1NC(=O)NC2=O
- O2 (MNXM735438; chebi:15379), O2, charge 0, SMILES O=O
- L-phenylalanine (MNXM741664; chebi:58095), C9H11NO2, charge 0, SMILES [NH3+][C@@H](CC1=CC=CC=C1)C(=O)[O-]
EC numbers: 1.14.14.40 (phenylalanine N-monooxygenase)

The same reaction in each source database:
- MetaCyc RXN-4602: L-phenylalanine + 2 a reduced [NADPH-hemoprotein reductase] + 2 dioxygen => (E)-phenylacetaldehyde oxime + 2 an oxidized [NADPH-hemoprotein reductase] + 3 H2O + CO2
